The Male Sterility-Associated Mitochondrial Protein (MSMP) Family (TC 9.B.94)

Transporter Classification Database family. Class 9: Incompletely Characterized Transport Systems; subclass 9.B: Putative transport proteins.

In higher plants, male reproductive (pollen) development is known to be disrupted in a class of mitochondrial mutants termed cytoplasmic male sterility (CMS). ORF129 accumulates in flower, root and leaf mitochondria, and is primarily present in the matrix and is loosely associated with the inner mitochondrial membrane (Yamamoto et al. 2008). Transgenic expression of ORF129 resulted in male sterility, suggesting that it is responsible for the male-sterile phenotype in sugar beets. This protein of 129 aas has 1 putative TMS, but its mechanism of action is unknown. Other homologues are found in subfamily 9.B.94.1. Proteins in subfamilies 9.B.94.2 and 3 may be non-homologous to ORF129.